MNXR156726: Carboxymycobactin T R8 carbon final carbon is carboxyl group exchange

Reaction: Carboxymycobactin T (R=8 carbon, final carbon is carboxyl group) (MNXM8372) [side 1] = Carboxymycobactin T (R=8 carbon, final carbon is carboxyl group) (MNXM8372) [side 2]
Mass and charge balanced. Transport between compartments.
Compounds:
- Carboxymycobactin T (R=8 carbon, final carbon is carboxyl group) (MNXM8372; biggM:cmcbtt)

The same reaction in each source database:
- BiGG EX_cmcbtt_e (Carboxymycobactin T R8 carbon final carbon is carboxyl group exchange): Carboxymycobactin T (R=8 carbon, final carbon is carboxyl group) [model boundary] = Carboxymycobactin T (R=8 carbon, final carbon is carboxyl group) [extracellular]
